Reaction: (1S,5R)-carveol (MNXM1371224) + NADP(+) (MNXM5) = decanal (MNXM7260) + NADPH (MNXM738702)
Not balanced or not checked.

The same reaction in each source database:
- ModelSEED: NADP + 5 H+ + (-)-trans-Carveol = NADPH + Decanal

Names: alcohol dehydrogenase [NAD(P)+]; ALCOHOL-DEHYDROGENASE-NADP+-RXN.c.metaexp.CPD-10051_CPD-8490_NADP_NADPH; alcohol dehydrogenase [NAD(P)]; alcohol:NAD(P)+ oxidoreductase; aldehyde reductase (NADPH/NADH); retinal reductase; alcohol dehydrogenase [NAD(P)(+)]
EC numbers: 1.1.1.71 (alcohol dehydrogenase [NAD(P)(+)])
Source identifiers: ModelSEED rxn35848
MetaNetX MNXR181184
